# SPON1
Organism: Homo sapiens

Complexes listed under this subunit:
1. SPON1 x4 [PDB; PDB:3coo, PDB:2zou, PDB:2zot]